Organism: Bifidobacterium animalis subsp. lactis (strain AD011)

Sub-pathway: UMP from uracil
Step 1 of 1: Uracil phosphoribosyltransferase, gene upp (BLA_0188), UniProt B8DVI9, EC 2.4.2.9
  UMP + diphosphate = 5-phospho-alpha-D-ribose 1-diphosphate + uracil [RHEA:13017]
  Cofactors: Mg(2+)
  Regulation: Allosterically activated by GTP.
  Evidence for the pathway: by sequence model

Pathway: UMP biosynthesis via salvage pathway (pyrimidine metabolism) in Bifidobacterium animalis subsp. lactis (strain AD011).
